SLC13A4 (Homo sapiens): relations recorded in Comparative Toxicogenomics Database
This database curates links between chemicals and genes. Its gene-to-gene pairs are inferred by rule, often only because both genes are linked to the same chemical, so the cited papers may not show a direct effect.

SLC13A4 has its expression controlled by NOG [PMID 27188386].
SLC13A4 has its state changed by CXCL8 [PMID 25435355, 28238931]; HSPA1A [PMID 25435355, 31730894].
SLC13A4 is affected by 2,2',5,5'-tetrachlorobiphenyl [PMID 36804509]; 4,4'-sulfonyldiphenol [PMID 30616060]; Lactic Acid [PMID 30851411]; Licochalcone B [PMID 33647349]; aflatoxin B1 [PMID 27153756, 30157460]; amiodarone [PMID 19774075]; aristolochic acid A [PMID 33212167]; benzo[a]pyrene [PMID 25435355, 27901495]; bis(2-ethylhexyl) phthalate [PMID 31163220]; dorsomorphin [PMID 27188386]; entinostat [PMID 27188386]; ethylparaben [PMID 37690743]; exemestane [PMID 17254854]; p-chloromercuribenzoic acid [PMID 26272509, 27188386]; paracetamol [PMID 29067470]; phenylmercury acetate [PMID 26272509, 27188386]; valproic acid [PMID 23179753, 24383497, 25979313, 26272509, 27188386].